Reaction: Calicheamicin gamma(1)I + dTDP + 3 H(+) = dTDP-3-O-methyl-beta-L-rhamnose + Calicheamicin alpha1(I)
Mass and charge balanced.
Compounds:
- Calicheamicin gamma(1)I (MNXM1371751; keggC:C11469), C55H74IN3O21S4, charge 0, SMILES CCNC1COC(OC2C(O[C@H]3C#C/C=C\C#C[C@]4(O)CC(=O)C(NC(=O)OC)=C3/C4=C\CSSSC)OC(C)C(NOC3CC(O)C(SC(=O)C4=C(C)C(I)=C(OC5OC(C)C(O)C(OC)C5O)C(OC)=C4OC)C(C)O3)C2O)CC1OC
- dTDP (MNXM152; chebi:58369), C10H13N2O11P2, charge -3, SMILES CC1=CN([C@H]2C[C@H](O)[C@@H](COP(=O)([O-])OP(=O)([O-])[O-])O2)C(=O)NC1=O
- H(+) (MNXM1; mnx:PROTON), H, charge 1, SMILES [H+]
- dTDP-3-O-methyl-beta-L-rhamnose (MNXM163797; keggC:C21350), C17H28N2O15P2, charge 0, SMILES CO[C@@H]1[C@@H](O)[C@H](C)O[C@H](OP(=O)(O)OP(=O)(O)OC[C@H]2O[C@@H](N3C=C(C)C(=O)NC3=O)C[C@@H]2O)[C@@H]1O
- Calicheamicin alpha1(I) (MNXM164657; keggC:C21341), C48H62IN3O17S4, charge 0, SMILES CCN[C@H]1CO[C@@H](O[C@H]2[C@H](O[C@H]3C#C/C=C\C#C[C@]4(O)CC(=O)C(NC(=O)OC)=C3/C4=C\CSSSC)O[C@H](C)[C@@H](NO[C@H]3C[C@H](O)[C@H](SC(=O)C4=C(C)C(I)=C(O)C(OC)=C4OC)[C@@H](C)O3)[C@@H]2O)C[C@@H]1OC

The same reaction in each source database:
- KEGG: dTDP-3-O-methyl-beta-L-rhamnose + Calicheamicin alpha1(I) <=> dTDP + Calicheamicin gamma(1)I

Names: dTDP-3'-O-methyl-beta-L-rhamnose:calicheamicin-alpha1(I) 3'-O-methyl-beta-L-rhamnosyltransferase
EC numbers: 2.4.1.-
Source identifiers: KEGG R11422
MetaNetX MNXR114719
